A drug

Properties
  Formula: C20H17Cl3N2O2
  Exact mass: 422.0356
  Mol weight: 423.71

Efficacy
  Antifungal, Ergosterol biosynthesis inhibitor

Targets
  sterol 14alpha-demethylase

Pathways of the targets
  Steroid biosynthesis (ko00100)

Interactions
  Drug interaction

Class
  Antifungal
  DG01883  Imidazole antifungal

This drug is Omoconazole (INN).
KEGG drug D08296

Classification
  Anatomical Therapeutic Chemical (ATC) classification > D DERMATOLOGICALS > D01 ANTIFUNGALS FOR DERMATOLOGICAL USE > D01A ANTIFUNGALS FOR TOPICAL USE > D01AC Imidazole and triazole derivatives > D01AC13 Omoconazole
  Anatomical Therapeutic Chemical (ATC) classification > G GENITO URINARY SYSTEM AND SEX HORMONES > G01 GYNECOLOGICAL ANTIINFECTIVES AND ANTISEPTICS > G01A ANTIINFECTIVES AND ANTISEPTICS, EXCL. COMBINATIONS WITH CORTICOSTEROIDS > G01AF Imidazole derivatives > G01AF16 Omoconazole
  Drug groups > Antifungal > DG01883  Imidazole antifungal > DG00369  Omoconazole
  Antimicrobials > Antifungals > Ergosterol biosynthesis inhibitor > Imidazole

Comment
  Imidazole derivative
  ATC code: D01AC13 G01AF16
  Chemical structure group: DG00369

Cross-references
  CAS: 74512-12-2
  PubChem: 96024983
  LigandBox: D08296
  NIKKAJI: J33.171F
